Automatic matches of the figure's words to Homo sapiens gene names (unchecked): EZH2, ATG5, ATG7
Automatic matches of the figure's words to Mus musculus gene names (unchecked): Ezh2, Atg5, Atg7

Caption: Histone methylation plays a role in hypertension, aortic dissection, and pulmonary arterial hypertension. Histone demethylase LSD1 was reported to regulate blood pressure. EZH2 inhibits autophagic death of VSMC to suppress aortic dissection by regulating ATG5 and ATG7 expression and MEK-ERK1/2 signaling pathway. In addition, EZH2 and G9a play a critical role in pulmonary arterial smooth muscle cells to affect pulmonary arterial hypertension
Paper: Histone methylation and vascular biology. Xiang Wei, et al. Clin Epigenetics. 2020;12:30. PMC7027016, F4
Pathway figure: Histone methylation plays a role in hypertension, aortic dissection, and pulmonary arterial hypertension
